# BTK

Organism: Mus musculus
Source: iPTMnet
Note: the organism is that of the substrates

Substrates (phosphorylation sites) (2):
- Plcg2 (phospholipase C, gamma 2): Y753 (UniProt); PMID 17947660
- Nlrp3 (NLR family, pyrin domain containing 3): Y132 (UniProt); Y136 (UniProt); Y145 (UniProt); Y164 (UniProt); PMID 34554188
